GMPPA (Homo sapiens): relations recorded in PANTHER
The pairs below are inferred automatically from reactions and complexes. Any citations are for those, not for the pair itself.

GMPPA catalyses a step that precedes the step catalysed by GMDS [PMID 5946626, 9525924, 9603974, 11082198, 23922970].